Pathway: peptidoglycan biosynthesis
Organism: Streptococcus pneumoniae (strain 70585)

Class: Cell wall biogenesis

Member: Phospho-N-acetylmuramoyl-pentapeptide-transferase, gene mraY (SP70585_0400), UniProt C1CBB5, EC 2.7.8.13
  UDP-N-acetyl-alpha-D-muramoyl-L-alanyl-gamma-D-glutamyl-L-lysyl-D-alanyl-D-alanine + di-trans,octa-cis-undecaprenyl phosphate = Mur2Ac(oyl-L-Ala-gamma-D-Glu-L-Lys-D-Ala-D-Ala)-di-trans,octa-cis-undecaprenyl diphosphate + UMP [RHEA:21920]
  Cofactors: Mg(2+)
  Location: Cell membrane; Multi-pass membrane protein
  Evidence for the pathway: by sequence model
Member: UDP-N-acetylenolpyruvoylglucosamine reductase, gene murB (SP70585_1428), UniProt C1C7Z0, EC 1.3.1.98
  UDP-N-acetyl-alpha-D-muramate + NADP(+) = UDP-N-acetyl-3-O-(1-carboxyvinyl)-alpha-D-glucosamine + NADPH + H(+) [RHEA:12248]
  Cofactors: FAD
  Location: Cytoplasm
  Evidence for the pathway: by sequence model
Member: UDP-N-acetylmuramate--L-alanine ligase, gene murC (SP70585_1560), UniProt C1C8B2, EC 6.3.2.8
  UDP-N-acetyl-alpha-D-muramate + L-alanine + ATP = UDP-N-acetyl-alpha-D-muramoyl-L-alanine + ADP + phosphate + H(+) [RHEA:23372]
  Location: Cytoplasm
  Evidence for the pathway: by sequence model
Member: UDP-N-acetylmuramoylalanine--D-glutamate ligase, gene murD (SP70585_0745), UniProt C1C648, EC 6.3.2.9
  UDP-N-acetyl-alpha-D-muramoyl-L-alanine + D-glutamate + ATP = UDP-N-acetyl-alpha-D-muramoyl-L-alanyl-D-glutamate + ADP + phosphate + H(+) [RHEA:16429]
  Location: Cytoplasm
  Evidence for the pathway: by sequence model
Member: UDP-N-acetylglucosamine--N-acetylmuramyl-(pentapeptide) pyrophosphoryl-undecaprenol N-acetylglucosamine transferase, gene murG (SP70585_0746), UniProt C1C649, EC 2.4.1.227
  Mur2Ac(oyl-L-Ala-gamma-D-Glu-L-Lys-D-Ala-D-Ala)-di-trans,octa-cis-undecaprenyl diphosphate + UDP-N-acetyl-alpha-D-glucosamine = beta-D-GlcNAc-(1->4)-Mur2Ac(oyl-L-Ala-gamma-D-Glu-L-Lys-D-Ala-D-Ala)-di-trans,octa-cis-undecaprenyl diphosphate + UDP + H(+) [RHEA:23192]
  Location: Cell membrane; Peripheral membrane protein; Cytoplasmic side
  Function: Cell wall formation. Catalyzes the transfer of a GlcNAc subunit on undecaprenyl-pyrophosphoryl-MurNAc-pentapeptide (lipid intermediate I) to form undecaprenyl-pyrophosphoryl-MurNAc-(pentapeptide)GlcNAc (lipid intermediate II).
  Evidence for the pathway: by sequence model
Member: Glutamate racemase, gene murI (SP70585_1936), UniProt C1C9E7, EC 5.1.1.3
  L-glutamate = D-glutamate [RHEA:12813]
  Evidence for the pathway: by sequence model
